KMT5C (suppressor of variegation 4-20 homolog 2 (Drosophila))
Signalling relations curated in SPIKE. Organism: Homo sapiens.

Downstream: KMT5C activates (+) H4C16 by methylation [Huertas 2009, PMID 19218832]
Downstream: KMT5C activates (+) the regulation of TP53BP1 by H4 by methylation, acting on H4C15 [Sanders 2004, PMID 15550243]
Downstream: KMT5C activates (+) H4 by methylation, acting on H4C15 [Huertas 2009, PMID 19218832]